Pathway: selenocysteinyl-tRNA(Sec) biosynthesis
Organism: Paramagnetospirillum magneticum (strain ATCC 700264 / AMB-1) (Magnetospirillum magneticum)

Class: Aminoacyl-tRNA biosynthesis

Sub-pathway: L-seryl-tRNA(Sec) from L-serine and tRNA(Sec)
Step 1 of 1: Serine--tRNA ligase, gene serS (amb2521), UniProt Q2W4A0, EC 6.1.1.11
  tRNA(Ser) + L-serine + ATP = L-seryl-tRNA(Ser) + AMP + diphosphate + H(+) [RHEA:12292]
  tRNA(Sec) + L-serine + ATP = L-seryl-tRNA(Sec) + AMP + diphosphate + H(+) [RHEA:42580]
  Location: Cytoplasm
  Function: Catalyzes the attachment of serine to tRNA(Ser). Is also able to aminoacylate tRNA(Sec) with serine, to form the misacylated tRNA L-seryl-tRNA(Sec), which will be further converted into selenocysteinyl-tRNA(Sec).
  Evidence for the pathway: by sequence model
